Reaction: chlorophyllide a + phytol = Chlorophyll
Not balanced or not checked.
Compounds:
- chlorophyllide a (MNXM1108183; chebi:16900), C35H34MgN4O5, charge 0, SMILES C=CC1=C2C=C3C(C)=C(CC)C4=[N+]3[Mg-2]35N2C(=C1C)C=C1[C@@H](C)[C@H](CCC(=O)O)C(=[N+]13)C1=C2C(=C(C)C(=C4)N25)C(=O)[C@@H]1C(=O)OC
- phytol (MNXM2712; chebi:17327), C20H40O, charge 0, SMILES C/C(=C\CO)CCC[C@H](C)CCC[C@H](C)CCCC(C)C
- Chlorophyll (MNXM735399; seedM:cpd01236), C54H69MgN4O5*, charge 0, SMILES [*]C1=C(CC)C2=C/C3=C(C)C4=C5/C(=C6\N=C(/C=C7/C(C)=C(C=C)/C(=C\C1=N/2)N7[Mg]N35)[C@@H](C)[C@@H]6CCC(=O)OC/C=C(\C)CCCC(C)CCCC(C)CCCC(C)C)C(C(=O)OC)C4=O

The same reaction in each source database:
- ModelSEED: Chlorophyll = Phytol + Chlorophyllide

Names: CHLOROPHYLLASE-RXN; reac_229

Source identifiers: ModelSEED rxn30629
MetaNetX MNXR179311
